A biochemical reaction

Equation
2 S-Adenosyl-L-methionine + Protein-L-arginine <=> 2 S-Adenosyl-L-homocysteine + Protein N(omega),N(omega)-dimethyl-L-arginine

Compounds
  S-Adenosyl-L-methionine (C00019, C15H22N6O5S)
  S-Adenosyl-L-homocysteine (C00021, C14H20N6O5S)
  Protein-L-arginine (C00613, C7H13N5O2R2)
  Protein N(omega),N(omega)-dimethyl-L-arginine (C21188, C9H17N5O2R2)

Substrate-product pairs
  S-Adenosyl-L-methionine / S-Adenosyl-L-homocysteine (RC00003)
  Protein-L-arginine / Protein N(omega),N(omega)-dimethyl-L-arginine (RC03390)

Name of this reaction: S-adenosyl-L-methionine:[protein]-L-arginine N-methyltransferase ([protein]-N(omega),N(omega)-dimethyl-L-arginine-forming)
KEGG reaction R11219

Enzymes
  type I protein arginine methyltransferase (EC 2.1.1.319)

Orthologs
  type I protein arginine methyltransferase (CARM1, PRMT4, K05931): human CARM1; Arabidopsis PRMT4B, PRMT4A
  type I protein arginine methyltransferase (PRMT1, K11434): human PRMT1; budding yeast HMT1; Arabidopsis PRMT10, PRMT1A, PRMT11
  type I protein arginine methyltransferase (PRMT2, K11435): human PRMT2
  type I protein arginine methyltransferase (PRMT3, K11436): human PRMT3; Arabidopsis PRMT3
  type I protein arginine methyltransferase (PRMT6, K11437): human PRMT6; Arabidopsis PRMT6
  type I protein arginine methyltransferase (PRMT8, K11439): human PRMT8

Comment
  two-step reaction (see R11216+R11217)

Cross-references
  RHEA: 48099
